Paper: PMC3043137
Pathway figure: Biosynthetic pathways towards mithramycin in Streptomyces argillaceus and chromomycin A3 in S
